EC 1.1.1.40: malate dehydrogenase (oxaloacetate-decarboxylating) (NADP+) (BRENDA) (part 6 of 10)
Reaction: (S)-malate + NADP+ = pyruvate + CO2 + NADPH

Protein in Populus trichocarpa: five NADP-ME genes, PtNADP-ME1, PtNADP-ME2, PtNADP-ME3, PtNADP-ME4, and PtNADPME5 [Yu 2013]
Natural substrates and products in Populus trichocarpa: (S)-malate + NADP+ -> pyruvate + CO2 + NADPH [Yu 2013]
Cofactors in Populus trichocarpa: NADP+ [Yu 2013]
Activators (+) in Populus trichocarpa: acetyl-CoA (PtNADP-ME1, PtNADP-ME3, and PtNADP-ME4 are activated) [Yu 2013]; D-glucose 6-phosphate (activates PtNADP-ME3 and PtNADP-ME4) [Yu 2013]
Inhibitors (-) in Populus trichocarpa: Citric acid (inhibits all PtNADP-ME activities significantly) [Yu 2013]; CoA (activities of PtNADP-ME1, PtNADP-ME2 and PtNADPME4 proteins are inhibited) [Yu 2013]; D-fructose (PtNADP-ME1) [Yu 2013]; oxaloacetic acid (inhibits all PtNADP-ME activities significantly) [Yu 2013]
KM in Populus trichocarpa: among the five isoforms, PtNADP-ME5 has the highest affinities for NADP while PtNADP-ME2 exhibits the lowest affinities toward both malate and NADP+ [Yu 2013]; 0.03 mM for NADP+ (recombinant isozyme PtNADP-ME5, pH 7.5, 30°C) [Yu 2013]; 0.036 mM for NADP+ (recombinant isozyme PtNADP-ME1, pH 7.5, 30°C) [Yu 2013]; 0.075 mM for NADP+ (recombinant isozyme PtNADP-ME4, pH 7.5, 30°C) [Yu 2013]; 0.1 mM for NADP+ (recombinant isozyme PtNADP-ME3, pH 7.5, 30°C) [Yu 2013]; 0.12 mM for NADP+ (recombinant isozyme PtNADP-ME2, pH 7.5, 30°C) [Yu 2013]; 1 mM for (S)-malate (recombinant isozyme PtNADP-ME1, pH 7.5, 30°C) [Yu 2013]; 1.1 mM for (S)-malate (recombinant isozyme PtNADP-ME5, pH 7.5, 30°C) [Yu 2013]; 1.4 mM for (S)-malate (recombinant isozyme PtNADP-ME4, pH 7.5, 30°C) [Yu 2013]; 1.5 mM for (S)-malate (recombinant isozyme PtNADP-ME3, pH 7.5, 30°C) [Yu 2013]; 2.9 mM for (S)-malate (recombinant isozyme PtNADP-ME2, pH 7.5, 30°C) [Yu 2013]
kcat in Populus trichocarpa: 0.8 s-1 for NADP+ (recombinant isozyme PtNADP-ME1, pH 7.5, 30°C) [Yu 2013]; 0.9 s-1 for (S)-malate (recombinant isozyme PtNADP-ME1, pH 7.5, 30°C) [Yu 2013]; 12.6 s-1 for (S)-malate (recombinant isozyme PtNADP-ME2, pH 7.5, 30°C) [Yu 2013]; 13.2 s-1 for NADP+ (recombinant isozyme PtNADP-ME2, pH 7.5, 30°C) [Yu 2013]; 13.6 s-1 for (S)-malate (recombinant isozyme PtNADP-ME3, pH 7.5, 30°C) [Yu 2013]; 14.2 s-1 for NADP+ (recombinant isozyme PtNADP-ME3, pH 7.5, 30°C) [Yu 2013]; 15.7 s-1 for (S)-malate (recombinant isozyme PtNADP-ME4, pH 7.5, 30°C) [Yu 2013]; 15.9 s-1 for NADP+ (recombinant isozyme PtNADP-ME4, pH 7.5, 30°C) [Yu 2013]; 19.1 s-1 for (S)-malate (recombinant isozyme PtNADP-ME5, pH 7.5, 30°C) [Yu 2013]; 19.5 s-1 for NADP+ (recombinant isozyme PtNADP-ME5, pH 7.5, 30°C) [Yu 2013]
kcat/KM in Populus trichocarpa: 0.9 mM-1 s-1 for (S)-malate (recombinant isozyme PtNADP-ME1, pH 7.5, 30°C) [Yu 2013]; 4.3 mM-1 s-1 for (S)-malate (recombinant isozyme PtNADP-ME2, pH 7.5, 30°C) [Yu 2013]; 9.1 mM-1 s-1 for (S)-malate (recombinant isozyme PtNADP-ME3, pH 7.5, 30°C) [Yu 2013]; 11 mM-1 s-1 for (S)-malate (recombinant isozyme PtNADP-ME4, pH 7.5, 30°C) [Yu 2013]; 22 mM-1 s-1 for NADP+ (recombinant isozyme PtNADP-ME1, pH 7.5, 30°C) [Yu 2013]; 110 mM-1 s-1 for NADP+ (recombinant isozyme PtNADP-ME2, pH 7.5, 30°C) [Yu 2013]; 140 mM-1 s-1 for NADP+ (recombinant isozyme PtNADP-ME3, pH 7.5, 30°C) [Yu 2013]; 170 mM-1 s-1 for (S)-malate (recombinant isozyme PtNADP-ME5, pH 7.5, 30°C) [Yu 2013]; 210 mM-1 s-1 for NADP+ (recombinant isozyme PtNADP-ME4, pH 7.5, 30°C) [Yu 2013]; 650 mM-1 s-1 for NADP+ (recombinant isozyme PtNADP-ME5, pH 7.5, 30°C) [Yu 2013]
Function in Populus trichocarpa: evolution (the five PtNADP-ME isoforms cluster in a phylogenetic tree constructed with the whole set of plant NADP-ME sequences, classification into four groups. PtNADP-ME2 and PtNADPME3 cluster with the cytosolic dicot NADP-ME group (group II), while PtNADP-ME4 and PtNADP-ME5 are included in the plastidic dicot NADP-ME group (group III). The group IV comprises both monocot and dicot enzymes, including PtNADP-ME1. Neither of the PtNADP-ME isoforms is included in the monocot NADPMEs (group I)) [Yu 2013]
Expression in Populus trichocarpa: down-regulated (significant decrease of PtNADP-ME2 and PtNADP-ME3 in mRNA levels, but only a slight change in other PtNADP-ME genes, during the dark) [Yu 2013]; up-regulated (NaCl salt stress upregulates the transcripts of putative plastidic isozymes PtNADP-ME4 and PtNADP-ME5 significantly. Expression of PtNADP-ME2 and PtNADP-ME3 increases during the course of leaf wounding, PtNADP-ME3 transcript levels peak at 6 h under NaCl and mannitol stresses. Expression of PtNADP-ME1 gene is induced slightly by mannitol and PEG osmotic stresses, but not by salt stress) [Yu 2013]
Localisation in Populus trichocarpa: chloroplast (putative plastidic isozymes PtNADP-ME4 and PtNADP-ME5) [Yu 2013]; cytosol (isozymes PtNADP-ME2 and PtNADPME3) [Yu 2013]
Source tissue in Populus trichocarpa: transcription levels of PtNADP-ME1 in lignified stems and roots are clearly higher than in other tissues, and PtNADP-ME2, PtNADP-ME3, PtNADP-ME4 and PtNADPME5 are broadly expressed in various tissues [Yu 2013]; root [Yu 2013]; stem (lighified) [Yu 2013]
Subunits in Populus trichocarpa: oligomer (the cytosolic PtNADP-ME2 aggregates as octamers and hexadecamers while the plastidic PtNADP-ME4 resembles hexamers and octamers. Different PtNADP-ME family members present different oligomeric states in vitro) [Yu 2013]
pH optimum in Populus trichocarpa: 7.5 (assay at) [Yu 2013]
Temperature optimum in Populus trichocarpa: 30 °C (assay at) [Yu 2013]
Cloning in Populus trichocarpa: five NADP-ME genes PtNADP-ME1, PtNADP-ME2, PtNADP-ME3, PtNADP-ME4, and PtNADPME5, DNA and amino acid sequence determination and analysis, phylogenetic analysis, individual expression of GST-tagged isozymes in Escherichia coli [Yu 2013]
Purification in Populus trichocarpa: recombinant isozymes PtNADP-ME1, PtNADP-ME2, PtNADP-ME3, PtNADP-ME4, and PtNADPME5 from Escherichia coli by glutathione affinity chromatography [Yu 2013]
Names used in Populus trichocarpa: NADP-malic enzyme [Yu 2013]; NADP-ME [Yu 2013]

Protein in Thermococcus kodakarensis: TK1963 (Q5JGC7) [Morimoto 2014]
Natural substrates and products in Thermococcus kodakarensis: (S)-malate + NAD+ <=> pyruvate + CO2 + NADH (when the R221G/K228R/I310V mutant is used with NADH, the mutant gives 1.2 and 2.7 times higher malate concentration than the wild-type with NADPH and NADH, respectively. These results can be partly explained by the alteration of the cofactor preference of the mutant enzyme, since the half-life of NADH is approximately 1.3times longer than that of NADPH at 50°C. However, the Km of the triple mutant for NAD+ remains 190times higher than that of the wild-type for NADP+) [Morimoto 2014]; (S)-malate + NADP+ <=> pyruvate + CO2 + NADPH [Morimoto 2014]; malic enzymes can reversibly catalyze the NAD(P)H-dependent reductive carboxylation of pyruvate to malate [Morimoto 2014]
Substrates and products in Thermococcus kodakarensis: when the R221G/K228R/I310V mutant is used with NADH, the mutant gives 1.2 and 2.7 times higher malate concentration than the wild-type with NADPH and NADH, respectively. These results can be partly explained by the alteration of the cofactor preference of the mutant enzyme, since the half-life of NADH is approximately 1.3times longer than that of NADPH at 50°C. However, the Km of the triple mutant for NAD+ remains 190times higher than that of the wild-type for NADP+ [Morimoto 2014]
Cofactors in Thermococcus kodakarensis: the enzyme mutant R221G utilizes NAD+/NADH with high efficiency in contrast to the wild-type enzyme [Morimoto 2014]; NADP+ [Morimoto 2014]; NADPH [Morimoto 2014]
Metals and ions in Thermococcus kodakarensis: Mn2+ (required) [Morimoto 2014]
KM in Thermococcus kodakarensis: 0.008 mM for NADP+ (pH 8.0, 70°C, recombinant wild-type enzyme) [Morimoto 2014]; 0.019 mM for NADP+ (pH 8.0, 70°C, recombinant mutant K228R) [Morimoto 2014]; 0.021 mM for NADP+ (pH 8.0, 70°C, recombinant mutant I310V) [Morimoto 2014]; 0.025 mM for NADP+ (pH 8.0, 70°C, recombinant mutant R221G) [Morimoto 2014]; 0.244 mM for NADP+ (pH 8.0, 70°C, recombinant mutant R221G/K228R) [Morimoto 2014]; 0.384 mM for NADP+ (pH 8.0, 70°C, recombinant mutant R221G/K22P8R/I310V) [Morimoto 2014]; 0.96 mM for NAD+ (pH 8.0, 70°C, recombinant mutant R221G/K228R) [Morimoto 2014]; 1.28 mM for NAD+ (pH 8.0, 70°C, recombinant mutant K228R) [Morimoto 2014]; 1.54 mM for NAD+ (pH 8.0, 70°C, recombinant mutant R221G/K228R/I310V) [Morimoto 2014]; 2.06 mM for NAD+ (pH 8.0, 70°C, recombinant wild-type enzyme) [Morimoto 2014]; 2.29 mM for NAD+ (pH 8.0, 70°C, recombinant mutant R221G) [Morimoto 2014]; 6.55 mM for NAD+ (pH 8.0, 70°C, recombinant mutant I310V) [Morimoto 2014]
kcat in Thermococcus kodakarensis: 2.97 s-1 for NADP+ (pH 8.0, 70°C, recombinant mutant K228R) [Morimoto 2014]; 3.37 s-1 for NAD+ (pH 8.0, 70°C, recombinant mutant K228R) [Morimoto 2014]; 4.69 s-1 for NAD+ (pH 8.0, 70°C, recombinant wild-type enzyme) [Morimoto 2014]; 6.48 s-1 for NADP+ (pH 8.0, 70°C, recombinant mutant R221G/K228R) [Morimoto 2014]; 7.44 s-1 for NAD+ (pH 8.0, 70°C, recombinant mutant R221G/K228R) [Morimoto 2014]; 12.7 s-1 for NAD+ (pH 8.0, 70°C, recombinant mutant R221G) [Morimoto 2014]; 21.3 s-1 for NAD+ (pH 8.0, 70°C, recombinant mutant R221G/K228R/I310V) [Morimoto 2014]; 31.1 s-1 for NADP+ (pH 8.0, 70°C, recombinant wild-type enzyme) [Morimoto 2014]; 37.7 s-1 for NAD+ (pH 8.0, 70°C, recombinant mutant I310V) [Morimoto 2014]; 40.1 s-1 for NADP+ (pH 8.0, 70°C, recombinant mutant R221G/K22P8R/I310V) [Morimoto 2014]; 42.6 s-1 for NADP+ (pH 8.0, 70°C, recombinant mutant R221G) [Morimoto 2014]; 43.4 s-1 for NADP+ (pH 8.0, 70°C, recombinant mutant I310V) [Morimoto 2014]
kcat/KM in Thermococcus kodakarensis: 2.27 mM-1 s-1 for NAD+ (pH 8.0, 70°C, recombinant wild-type enzyme) [Morimoto 2014]; 2.64 mM-1 s-1 for NAD+ (pH 8.0, 70°C, recombinant mutant K228R) [Morimoto 2014]; 5.57 mM-1 s-1 for NAD+ (pH 8.0, 70°C, recombinant mutant R221G) [Morimoto 2014]; 5.76 mM-1 s-1 for NAD+ (pH 8.0, 70°C, recombinant mutant I310V) [Morimoto 2014]; 7.72 mM-1 s-1 for NAD+ (pH 8.0, 70°C, recombinant mutant R221G/K228R) [Morimoto 2014]; 13.8 mM-1 s-1 for NAD+ (pH 8.0, 70°C, recombinant mutant R221G/K228R/I310V) [Morimoto 2014]; 27.5 mM-1 s-1 for NADP+ (pH 8.0, 70°C, recombinant mutant R221G/K228R) [Morimoto 2014]; 104 mM-1 s-1 for NADP+ (pH 8.0, 70°C, recombinant mutant R221G/K22P8R/I310V) [Morimoto 2014]; 156 mM-1 s-1 for NADP+ (pH 8.0, 70°C, recombinant mutant K228R) [Morimoto 2014]; 1700 mM-1 s-1 for NADP+ (pH 8.0, 70°C, recombinant mutant R221G) [Morimoto 2014]; 2070 mM-1 s-1 for NADP+ (pH 8.0, 70°C, recombinant mutant I310V) [Morimoto 2014]; 3760 mM-1 s-1 for NADP+ (pH 8.0, 70°C, recombinant wild-type enzyme) [Morimoto 2014]
Variants in Thermococcus kodakarensis: I310V (site-directed mutagenesis) [Morimoto 2014]; K228R (site-directed mutagenesis) [Morimoto 2014]; directed evolution of the thermotolerant NADP(H)-dependent malic enzyme from Thermococcus kodakarensis is conducted to alter the cofactor preference of the enzyme from NADP(H) to NAD(H). Integration of the thermotolerant NADPH-dependent malic enzyme (EC 1.1.1.40) from Thermococcus kodakarensis (TkME) to the chimeric EM pathway enables the construction of a cofactor-balanced and HCO3- fixing synthetic pathway, through which the direct conversion of glucose to malate can be achieved. The thermal degradation of the redox cofactors NADP+ and NADPH tends to be a major obstacle to the long-term operation of the in vitro metabolic system because, unlike living biological systems, it is not equipped with the complete enzyme apparatus for the de novo synthesis of these cofactors. No significant change is observed in the thermal stability of the wild type and mutant enzymes [Morimoto 2014]; R221G (site-directed mutagenesis) [Morimoto 2014]; R221G/K228R (site-directed mutagenesis, substitution of Arg221 with Gly is responsible for the shift in reaction specificity) [Morimoto 2014]; R221G/K228R/I310V (site-directed mutagenesis, the reaction specificity of the triple mutant is significantly shifted to malate production and the mutant gives a reduced amount of the byproduct than the wild-type. When the triple mutant enzyme is used as a catalyst for pyruvate carboxylation with NADH, the enzyme gives 1.2times higher concentration of malate than the wild-type with NADPH. Single-point mutation analysis reveals that the substitution of Arg221 with Gly is responsible for the shift in reaction specificity) [Morimoto 2014]; V393V (1179 GTC /GTT results in a synonymous mutation of V393V) [Morimoto 2014]
pH optimum in Thermococcus kodakarensis: 8 (assay at) [Morimoto 2014]
Temperature optimum in Thermococcus kodakarensis: 70 °C (assay at) [Morimoto 2014]
Names used in Thermococcus kodakarensis: NADP(H)-dependent malic enzyme [Morimoto 2014]

Protein in Columba sp.: studied in [Yang 2002, Chang 2007]; gene maeB encoding isozyme MaeB [Kuo 2008]
Reaction and mechanism in Columba sp.: (S)-malate + NADP+ = pyruvate + CO2 + NADPH + H+ (catalytic mechanism) [Kuo 2008]
Natural substrates and products in Columba sp.: (S)-malate + NADP+ <=> pyruvate + CO2 + NADPH [Kuo 2008, Chang 2007]
Substrates and products in Columba sp.: (S)-malate + NADP+ <=> pyruvate + CO2 + NADPH [Yang 2002]; (S)-malate + NADP+ <=> pyruvate + CO2 + NADPH (via oxaloacetate, roles of Tyr91 and Lys162 in general acid-base catalysis in the pigeon NADP+-dependent malic enzyme, overview) [Kuo 2008]; (S)-malate + NADP+ <=> pyruvate + CO2 + NADPH (during the catalytic process of malic enzyme, binding metal ion induces a conformational change within the enzyme from the open form to an intermediate form, which upon binding of L-malate, transforms further into a catalytically competent closed form, overview) [Chang 2007]
Cofactors in Columba sp.: NADP+ (dependent on, 1 cofactor molecule per subunit, binding mode, structure around the binding site at the 2'-phosphate group helps to define the cofactor specificity of the enzyme, Lys362 and Ser346 are involved, molecular mechanism) [Yang 2002]; NADP+ [Kuo 2008, Chang 2007]; NADPH [Kuo 2008, Chang 2007]
Metals and ions in Columba sp.: Mn2+ [Yang 2002]; Mn2+ (required for forward and reverse reaction, residues Tyr91 and Lys162 are not involved in metal ion binding) [Kuo 2008]; Mn2+ (required for activity and protective against inactivation and degeneration by urea or digestion by trypsin, Trp252 is involved, overview, during the catalytic process of malic enzyme, binding of metal ion induces a conformational change within the enzyme from the open form to an intermediate form, which upon binding of L-malate, transforms further into a catalytically competent closed form) [Chang 2007]
Inhibitors (-) in Columba sp.: (S)-malate (substrate inhibition) [Kuo 2008]; NADP+ (substrate inhibition) [Kuo 2008]; Trypsin (digests the mutant enzymes, while the wild-type enzyme is protected in the presence of Mn2+, because a specific cutting site in the Lys352-Gly-Arg354 region is able to generate a unique polypeptide with Mr of 37 kDa, and this polypeptide is resistant to further digestion) [Chang 2007]; Urea (inactivation at 3-5 M urea, the pigeon cytosolic NADP+-dependent malic enzyme unfolds and aggregates into various forms with dimers as the basic unit, under the same denaturing conditions but in the presence of 4 mM Mn2+, the enzyme exists exclusively as a molten globule dimer in solution, overview) [Chang 2007]
Ki in Columba sp.: 0.0089 mM for NADP+ (pH 4.5, 25°C, wild-type enzyme) [Kuo 2008]; 0.28 mM for (S)-malate (pH 4.5, 25°C, wild-type enzyme) [Kuo 2008]
KM in Columba sp.: kinetics of mutant enzymes, overview [Kuo 2008]; 0.0034 mM for NADP+ (pH 4.5, 25°C, wild-type enzyme) [Kuo 2008]; 0.23 mM for (S)-malate (pH 4.5, 25°C, wild-type enzyme) [Kuo 2008]
kcat in Columba sp.: 140.1 s-1 for (S)-malate (pH 4.5, 25°C, wild-type enzyme) [Kuo 2008]
Localisation in Columba sp.: cytosol [Yang 2002, Kuo 2008, Chang 2007]
Source tissue in Columba sp.: liver [Kuo 2008]
Variants in Columba sp.: K362A (site-directed mutagenesis, 70fold increased Km for NADP+ compared to the wild-type enzyme) [Yang 2002]; K162A (site-directed mutagenesis, the mutation does not affect Mn2+ binding of the mutant enzyme, but kcat is 27000fold reduced compared to the wild-type enzyme, NH4Cl shows no rescue of the pyruvate reduction in the K162A mutant, while for oxaloacetate decarboxylation, ammonium chloride demonstrated a maximum restoration of 3.5fold at 1 mM, and its rescue efficiency decreases with increasing concentration) [Kuo 2008]; K162Q (site-directed mutagenesis, the mutation does not affect Mn2+ binding of the mutant enzyme, but kcat is 3500fold reduced compared to the wild-type enzyme) [Kuo 2008]; K162R (site-directed mutagenesis,the mutation does not affect Mn2+ binding of the mutant enzyme, but kcat is 125fold reduced compared to the wild-type enzyme) [Kuo 2008]; Y91F (site-directed mutagenesis, the mutation does not affect Mn2+ binding of the mutant enzyme, the mutant shows a 25fold increase and a 3fold decrease in the Km values for (S)-malate and NADP+ respectively, and its kcat value is decreased by 200fold compared to wild-type enzyme) [Kuo 2008]; W252A (site-directed mutagenesis, the mutant is no longer protected by Mn2+ against denaturation by urea and digestion by trypsin) [Chang 2007]; W252F (site-directed mutagenesis, the mutant is no longer protected by Mn2+ against denaturation by urea and digestion by trypsin) [Chang 2007]; W252H (site-directed mutagenesis, the mutant is no longer protected by Mn2+ against denaturation by urea and digestion by trypsin) [Chang 2007]; W252I (site-directed mutagenesis, the mutant is no longer protected by Mn2+ against denaturation by urea and digestion by trypsin) [Chang 2007]; W252S (site-directed mutagenesis, the mutant is no longer protected by Mn2+ against denaturation by urea and digestion by trypsin) [Chang 2007]
Subunits in Columba sp.: tetramer (subunit structure and organisation, crystal structure) [Yang 2002]; circular dichroism structure analysis of wild-type and mutant enzymes, overview [Kuo 2008]; at 3-5 M urea, the pigeon cytosolic NADP+-dependent malic enzyme unfolds and aggregates into various forms with dimers as the basic unit, under the same denaturing conditions but in the presence of 4 mM Mn2+, the enzyme exists exclusively as a molten globule dimer in solution, aggregation of the enzyme is attributable to the Trp572 side chain, overview [Chang 2007]; tetramer (structure analysis from crystal structure, the enzyme is a tetrameric protein with double dimer quaternary structure, pH dependence of enzyme structure, overview) [Chang 2007]
pH optimum in Columba sp.: 7.5 (assay at) [Yang 2002]; 4.5 (assay at, forward reaction) [Kuo 2008]; 7.4 (assay at, reverse reaction) [Kuo 2008]
pH range in Columba sp.: pH profiles of wild-type and mutant enzymes, overview [Kuo 2008]; enzyme conformation at different pH values, overview [Chang 2007]
Temperature optimum in Columba sp.: 25 °C (assay at) [Kuo 2008]
Crystal structure in Columba sp.: 10 mg/ml purified enzyme in quarternary complex with NADP+, Mn2+, and oxalate, closed enzyme form, hanging drop vapour diffusion method, 4°C, from 20 mM Tris, pH 7.4, 10 mM oxalate, 5 mM MnCl2, 0.23 mM NADP+, and 2 mM DTT, with a reservoir solution containing 100 mM sodium citrate, pH 5.5, 8% PEG 6000, and 1 M LiCl, 3-4 days, X-ray diffraction structure determination and analysis at 2.5 A resolution, atomic model [Yang 2002]
Cloning in Columba sp.: overexpression in Escherichia coli [Yang 2002]; DNA and amino acid sequence determination and analysis, expression of wild-type and mutant enzymes in Escherichia coli strain JM109 [Kuo 2008]
Purification in Columba sp.: recombinant enzyme from Escherichia coli by pecipitation with streptomycin sulfate, DEAE ion exchange, affinity and gel filtration [Yang 2002]; recombinant wild-type and mutant enzymes from Escherichia coli strain JM109 by anion exchange chromatography and 2',5'-ADP affinity chromatography to over 95% purity [Kuo 2008]
Names used in Columba sp.: malic enzyme [Yang 2002]; ME [Yang 2002]; MaeB [Kuo 2008]; NADP+-dependent malic enzyme [Kuo 2008, Chang 2007]

Protein in Triticum aestivum: studied in [Harary 1953, Drincovich 2001, Spampinato 2007]; A9LIN4, NADP-ME1 (B8PUQ5) [Fu 2009]; NADP-ME1 (B8PUQ5) (hexaploid wheat) [Fu 2011]
Natural substrates and products in Triticum aestivum: (S)-malate + NADP+ <=> pyruvate + CO2 + NADPH [Spampinato 2007]; (S)-malate + NADP+ -> pyruvate + CO2 + NADPH [Fu 2011]
Substrates and products in Triticum aestivum: Oxaloacetate -> Pyruvate + CO2 [Harary 1953]; pyruvate + CO2 + NADPH -> L-malate + NADP+ [Harary 1953]; (S)-malate + NADP+ -> pyruvate + CO2 + NADPH [Drincovich 2001, Fu 2009]
Cofactors in Triticum aestivum: NADP+ (cofactor) [Harary 1953, Drincovich 2001]; NADP+ [Spampinato 2007, Fu 2009, Fu 2011]; NADPH [Spampinato 2007]
Metals and ions in Triticum aestivum: Mg2+ (Km: 0.006-0.2 mM) [Drincovich 2001]; Mg2+ (required) [Spampinato 2007]
Activators (+) in Triticum aestivum: activity of the NADP-ME is mostly enhanced under various stresses [Fu 2011]
Inhibitors (-) in Triticum aestivum: malate (no inhibition at pH 7.0) [Drincovich 2001]; the expression levels of isozyme NADP-ME1 in leaves clearly decreases to the lowest point at 6 h following application of abscisic acid (0.2 mM), when treated with 4°C, NaCl, and PEG, NADP-ME1 is down-regulated and low temperature treatment is more distinct; with respect to isozyme NADP-ME2, the expression levels are reduced by abscisic acid and salicylic acid treatments, in the salicylic acid treatment, the expression amounts of NADP-ME2 decrease to least at 3 h treatment, then begin to ascend till 6 h and again start to descend till 24 h treatment [Fu 2009]
KM in Triticum aestivum: 0.037 mM for NADP+ [Drincovich 2001]; 0.96 mM for L-malate [Drincovich 2001]
Expression in Triticum aestivum: down-regulated (abscisic acid and PEG reduce enzyme expression, under cold condition the enzyme expression is sligtly reduced) [Fu 2011]; darkness does not affect enzyme expression in leves, no effect by salicylic acid or by salt stress [Fu 2011]
Localisation in Triticum aestivum: cytosol [Fu 2009]; plastid [Fu 2009]; chloroplast [Fu 2011]
Source tissue in Triticum aestivum: germ [Harary 1953]; leaf [Fu 2009, Fu 2011]; leaf (isozyme NADP-ME1 is leaf-abundant) [Fu 2009]; root [Fu 2009]; stem [Fu 2009]
Subunits in Triticum aestivum: x * 72000, SDS-PAGE [Drincovich 2001]; dimer (2 * 72000, SDS-PAGE) [Spampinato 2007]; monomer (1 * 72000, SDS-PAGE) [Spampinato 2007]; the enzyme exists in several different oligomeric states depending on the metabolite concentrations, light status, ionic strength as well as pH, conformational changes of guanidine hydrochloride-denatured NADP-malic enzyme studied by quenching of protein native fluorescence with KI and acrylamide, overview [Spampinato 2007]; tetramer (4 * 72000, SDS-PAGE) [Spampinato 2007]
Molecular weight in Triticum aestivum: 72000 Da (x * 72000, SDS-PAGE) [Drincovich 2001]; 72000 Da (1 * 72000, SDS-PAGE) [Spampinato 2007]; 72000 Da (2 * 72000, SDS-PAGE) [Spampinato 2007]; 72000 Da (4 * 72000, SDS-PAGE) [Spampinato 2007]
pH optimum in Triticum aestivum: 5.2 (decarboxylation of oxaloacetate) [Harary 1953]; 7.3 (carboxylation of pyruvate) [Harary 1953]; 7.2 [Drincovich 2001]; 7.3 [Drincovich 2001]; 7 (assay at) [Spampinato 2007]; 7.5 (assay at) [Fu 2011]
Temperature optimum in Triticum aestivum: 30 °C (assay at) [Spampinato 2007]
Cloning in Triticum aestivum: DNA and amino acid sequence determination and analysis [Fu 2011]
Names used in Triticum aestivum: L-malate: NADP oxidoreductase [oxaloacetate decarboxylating] [Spampinato 2007]; NADP-malic enzyme [Spampinato 2007]; NADP-ME [Spampinato 2007, Fu 2011]; NADP-dependent malic enzyme [Fu 2009, Fu 2011]; NADP-ME1 (isozyme) [Fu 2009]; NADP-ME2 (isozyme) [Fu 2009]

Protein in Sorghum bicolor: cv. pop. sorghum [Ghannoum 2005]; studied in [Cousins 2008, Omoto 2009, Saigo 2013, Watson-Lazowski 2018]; sweet sorghum, inbred line M-81E [Guo 2018]; cultivar v.3.1.1 [Alvarez 2019]
Natural substrates and products in Sorghum bicolor: (S)-malate + NADP+ -> pyruvate + CO2 + NADPH [Saigo 2013]; (S)-malate + NADP+ <=> pyruvate + CO2 + NADPH + H+ [Guo 2018, Alvarez 2019, Watson-Lazowski 2018]; pyruvate + CO2 + NADPH + H+ <=> (S)-malate + NADP+ [Guo 2018, Alvarez 2019, Watson-Lazowski 2018]
Substrates and products in Sorghum bicolor: (S)-malate + NADP+ -> pyruvate + CO2 + NADPH [Cousins 2008]
Cofactors in Sorghum bicolor: NADP+ [Cousins 2008, Saigo 2013, Guo 2018, Watson-Lazowski 2018]; NADPH [Guo 2018, Watson-Lazowski 2018]
Inhibitors (-) in Sorghum bicolor: malate (the enzyme is inhibited by high malate concentration at pH 7.0) [Saigo 2013]; (S)-malate [Alvarez 2019]
KM in Sorghum bicolor: 0.011 mM for NADP+ (at pH 8.0, temperature not specified in the publication) [Saigo 2013]; 0.36 mM for (S)-malate (at pH 8.0, temperature not specified in the publication) [Saigo 2013]
kcat in Sorghum bicolor: 275.7 s-1 for (S)-malate (at pH 8.0, temperature not specified in the publication) [Saigo 2013]
kcat/KM in Sorghum bicolor: 765.7 mM-1 s-1 for (S)-malate (at pH 8.0, temperature not specified in the publication) [Saigo 2013]; 27900 mM-1 s-1 for NADP+ (at pH 8.0, temperature not specified in the publication) [Saigo 2013]
Function in Sorghum bicolor: physiological function (enzyme overexpression of Sorghum bicolor NADP-ME in Arabidopsis thaliana increases salt tolerance and alleviates photosystem II and photosystem I photoinhibition under salt stress by improving photosynthetic capacity) [Guo 2018]
Expression in Sorghum bicolor: up-regulated (enzyme transcription in sweet sorghum is enhanced by salt stress (50-200 mM NaCl)) [Guo 2018]
Localisation in Sorghum bicolor: chloroplast (from bundle sheath cells or mesophyll cells. In all the C4 species, the chloroplasts of bundle sheath cells in control plants show a typical structure of NADP-ME type whose thylakoids are scarcely appressed and grana are rudimentary, while in bundle sheath cell chloroplasts in the salt-treated plants, almost no structural damage is observed, overview) [Omoto 2009]; plastid [Saigo 2013]; chloroplast [Alvarez 2019, Watson-Lazowski 2018]
Source tissue in Sorghum bicolor: leaf [Cousins 2008, Omoto 2009, Saigo 2013, Guo 2018]; bundle sheath [Omoto 2009]; mesophyll [Omoto 2009, Watson-Lazowski 2018]; root [Saigo 2013]
Subunits in Sorghum bicolor: homotetramer (4 * 66000, SDS-PAGE) [Alvarez 2019]
pH optimum in Sorghum bicolor: 7.5-8 [Alvarez 2019]
Crystal structure in Sorghum bicolor: hanging drop vapor diffusion method, using 0.2 M potassium fluoride and 30% (w/v) PEG 3350 [Alvarez 2019]
Cloning in Sorghum bicolor: expressed in Escherichia coli BL21 cells [Saigo 2013]; expressed in Arabidopsis thaliana [Guo 2018]
Purification in Sorghum bicolor: Ni-NTA column chromatography [Saigo 2013]; Ni-NTA agarose column chromatography [Alvarez 2019]
Names used in Sorghum bicolor: NADP-malic enzyme [Ghannoum 2005, Omoto 2009, Alvarez 2019, Watson-Lazowski 2018]; NADP malic enzyme [Cousins 2008]; NADP-ME [Cousins 2008, Omoto 2009, Saigo 2013, Guo 2018]; L-malate:NADP oxidoreductase [Saigo 2013]; NADP-dependent ME [Guo 2018]; NADP-malate dehydrogenase [Guo 2018]; C4-NADP-ME (isoform) [Alvarez 2019]; nicotinamide adenine dinucleotide phosphate-dependent malic enzyme [Alvarez 2019]; nonC4-NADP-ME (isoform) [Alvarez 2019]; NADP-dependent malate dehydrogenase [Watson-Lazowski 2018]; NADP-MDH [Watson-Lazowski 2018]

Protein in Saccharolobus solfataricus: enzyme additionally catalyzes decarboxylation of oxalacetate [Bartolucci 1987]; studied in [Guagliardi 1989]
Substrates and products in Saccharolobus solfataricus: (S)-malate + NAD+ -> pyruvate + CO2 + NADH (NADP+ is preferred over NAD+) [Bartolucci 1987]; (S)-malate + NADP+ -> pyruvate + CO2 + NADPH (NADP+ is preferred over NAD+) [Bartolucci 1987]; enzyme additionally catalyzes decarboxylation of oxalacetate [Bartolucci 1987]; (S)-malate + NADP+ -> pyruvate + CO2 + NADPH [Guagliardi 1989]
Cofactors in Saccharolobus solfataricus: NAD+ [Bartolucci 1987]; NADP+ [Bartolucci 1987]
Metals and ions in Saccharolobus solfataricus: Mg2+ (may partly replace for Mn2+) [Bartolucci 1987]; Mn2+ (most effective divalent cation) [Bartolucci 1987]; absolute requirement for a divalent cation. Ca2+ is barely effective [Bartolucci 1987]
Activators (+) in Saccharolobus solfataricus: methanol (activation is reversible and inversely related to the temperature) [Guagliardi 1989]
KM in Saccharolobus solfataricus: 0.003 mM for NADP+ (60°C, pH 8.0) [Bartolucci 1987]; 0.018 mM for (S)-malate (60°C, pH 8.0, presence of Mn2+) [Bartolucci 1987]; 0.065 mM for (S)-malate (60°C, pH 8.0, presence of Mg2+) [Bartolucci 1987]; 0.25 mM for NAD+ (60°C, pH 8.0) [Bartolucci 1987]; 0.0125 mM for NADP+ (pH 7.0, 60°C) [Guagliardi 1989]; 0.071 mM for (S)-malate (pH 7.0, 60°C) [Guagliardi 1989]
kcat in Saccharolobus solfataricus: 376 s-1 for (S)-malate (pH 8.0, 60°C) [Bartolucci 1987]
Specific activity in Saccharolobus solfataricus: 36.6 µmol/min/mg (60°C, pH 8.0) [Bartolucci 1987]
Subunits in Saccharolobus solfataricus: dimer (2 * 49000, SDS-PAGE) [Bartolucci 1987]
Molecular weight in Saccharolobus solfataricus: 49000 Da (2 * 49000, SDS-PAGE) [Bartolucci 1987]; 105000 Da (gel filtration) [Bartolucci 1987]
pH optimum in Saccharolobus solfataricus: 8 [Bartolucci 1987]; 7 (assay at) [Guagliardi 1989]
Temperature optimum in Saccharolobus solfataricus: 85 °C [Bartolucci 1987]; 60 °C (assay at) [Guagliardi 1989]
pI in Saccharolobus solfataricus: 5.1 (isoelectric focusing) [Bartolucci 1987]
pH stability in Saccharolobus solfataricus: 4.5 (stable for 24 h) [Bartolucci 1987]; 8 (stable for at least one month) [Bartolucci 1987]
Thermal stability in Saccharolobus solfataricus: 60 °C (stable for at least 24 h) [Bartolucci 1987]; 75 °C (stable for at least 12 h) [Bartolucci 1987]; 80 °C (stable for at least 7 h) [Bartolucci 1987]; 85 °C (stable for at least 5 h) [Bartolucci 1987]; 60 °C (12 h, in absence of solvent, stable) [Guagliardi 1989]
Storage in Saccharolobus solfataricus: 25°C, pH 8.0, stable for at least one month [Bartolucci 1987]
Organic solvents in Saccharolobus solfataricus: dimethylformamide (25°C, after a 24-h incubation in 50% dimethylformamide, the enzyme is completely active) [Guagliardi 1989]; Ethanol (15%, 25°C, 24 h, 15% loss of activity. Half-life is 8 h in 50% ethanol) [Guagliardi 1989]; guanidine-HCl (25°C, half-life is 30 min in 6 M guanidine hydrochloride) [Guagliardi 1989]; Methanol (50%, 25°C, 24 h, 15% loss of activity. Half-life of 50% methanol is 16 h at 45°C and 3 min at 60°C) [Guagliardi 1989]; SDS (25°C, the enzyme is not inactivated in 0.05% SDS over 24 h. Half-life is 5 h in 0.075% SDS) [Guagliardi 1989]; tetrahydrofuran (half-life is 30 min in 50% tetrahydrofuran) [Guagliardi 1989]; urea (25°C, the enzyme is not inactivated in 4 M urea over 24 h. Half-life is 10 h in 7.5 M urea) [Guagliardi 1989]
Names used in Saccharolobus solfataricus: malic enzyme [Guagliardi 1989]

References:
[Harary 1953] Harary, I.; Korey, S.R.; Ochoa, S. Biosynthesis of dicarboxylic acids by carbon dioxide fixation (1953), J. Biol. Chem., 203, 595-604.
[Drincovich 2001] Drincovich, M.F.; Casati, P.; Andreo, C.S. NADP-malic enzyme from plants: a ubiquitous enzyme involved in different metabolic pathways (2001), FEBS Lett., 490, 1-6.
[Yang 2002] Yang, Z.; Zhang, H.; Hung, H.C.; Kuo, C.C.; Tsai, L.C.; Yuan, H.S.; Chou, W.Y.; Chang, G.G.; Tong, L. Structural studies of the pigeon cytosolic NADP(+)-dependent malic enzyme (2002), Protein Sci., 11, 332-341.
[Ghannoum 2005] Ghannoum, O.; Evans, J.R.; Chow, W.S.; Andrews, T.J.; Conroy, J.P.; von Caemmerer, S. Faster Rubisco is the key to superior nitrogen-use efficiency in NADP-malic enzyme relative to NAD-malic enzyme C4 grasses (2005), Plant Physiol., 137, 638-650.
[Bartolucci 1987] Bartolucci, S.; Rella, R.; Guagliardi, A.; Raia, C.A.; Gambacorta, A.; De Rosa, M.; Rossi, M. Malic enzyme from archaebacterium Sulfolobus solfataricus. Purification, structure, and kinetic properties. (1987), J. Biol. Chem., 262, 7725-7731.
[Kuo 2008] Kuo, C.C.; Lin, K.Y.; Hsu, Y.J.; Lin, S.Y.; Lin, Y.T.; Chang, G.G.; Chou, W.Y. The roles of Tyr91 and Lys162 in general acid-base catalysis in the pigeon NADP+-dependent malic enzyme (2008), Biochem. J., 411, 467-473.
[Chang 2007] Chang, H.C.; Chen, L.Y.; Lu, Y.H.; Li, M.Y.; Chen, Y.H.; Lin, C.H.; Chang, G.G. Metal ions stabilize a dimeric molten globule state between the open and closed forms of malic enzyme (2007), Biophys. J., 93, 3977-3988.
[Spampinato 2007] Spampinato, C.P.; Ferreyra, M.L.; Andreo, C.S. Conformational changes of maize and wheat NADP-malic enzyme studied by quenching of protein native fluorescence (2007), Int. J. Biol. Macromol., 41, 64-71.
[Fu 2009] Fu, Z.Y.; Zhang, Z.B.; Hu, X.J.; Shao, H.B.; Ping, X. Cloning, identification, expression analysis and phylogenetic relevance of two NADP-dependent malic enzyme genes from hexaploid wheat (2009), C. R. Biol., 332, 591-602.
[Cousins 2008] Cousins, A.B.; Badger, M.R.; von Caemmerer, S. C4 photosynthetic isotope exchange in NAD-ME- and NADP-ME-type grasses (2008), J. Exp. Bot., 59, 1695-1703.
[Omoto 2009] Omoto, E.; Kawasaki, M.; Taniguchi, M.; Miyake, H. Salinity induces granal development in bundle sheath chloroplasts of NADP-malic enzyme type C4 plants (2009), Plant Prod. Sci., 12, 199-207.
[Fu 2011] Fu, Z.; Zhang, Z.; Liu, Z.; Hu, X.; Xu, P. The effects of abiotic stresses on the NADP-dependent malic enzyme in the leaves of the hexaploid wheat (2011), Biol. Plant., 55, 196-200.
[Yu 2013] Yu, Q.; Liu, J.; Wang, Z.; Nai, J.; Lü, M.; Zhou, X.; Cheng, Y. Characterization of the NADP-malic enzymes in the woody plant Populus trichocarpa (2013), Mol. Biol. Rep., 40, 1385-1396.
[Guagliardi 1989] Guagliardi, A.; Manco, G.; Rossi, M.; Bartolucci, S. Stability and activity of a thermostable malic enzyme in denaturants and water-miscible organic solvents (1989), Eur. J. Biochem., 183, 25-30.
[Saigo 2013] Saigo, M.; Alvarez, C.; Andreo, C.; Drincovich, M. Plastidial NADP-malic enzymes from grasses: Unraveling the way to the C4 specific isoforms (2013), Plant Physiol. Biochem., 63, 39-48.
[Morimoto 2014] Morimoto, Y.; Honda, K.; Ye, X.; Okano, K.; Ohtake, H. Directed evolution of thermotolerant malic enzyme for improved malate production (2014), J. Biosci. Bioeng., 117, 147-152.
[Guo 2018] Guo, Y.; Song, Y.; Zheng, H.; Zhang, Y.; Guo, J.; Sui, N. NADP-malate dehydrogenase of sweet sorghum improves salt tolerance of Arabidopsis thaliana (2018), J. Agric. Food Chem., 66, 5992-6002 .
[Alvarez 2019] Alvarez, C.E.; Bovdilova, A.; Hoeppner, A.; Wolff, C.C.; Saigo, M.; Trajtenberg, F.; Zhang, T.; Buschiazzo, A.; Nagel-Steger, L.; Drincovich, M.F.; Lercher, M.J.; Maurino, V.G. Molecular adaptations of NADP-malic enzyme for its function in C4 photosynthesis in grasses (2019), Nat. Plants, 5, 755-765 .
[Watson-Lazowski 2018] Watson-Lazowski, A.; Papanicolaou, A.; Sharwood, R.; Ghannoum, O. Investigating the NAD-ME biochemical pathway within C4 grasses using transcript and amino acid variation in C4 photosynthetic genes (2018), Photosynth. Res., 138, 233-248 .